Fatty acid biosynthesis in Bordetella parapertussis (strain 12822 / ATCC BAA-587 / NCTC 13253)

Class: Lipid metabolism

Member: Acyl carrier protein, gene acpP (BPP3304), UniProt Q7W5I7
  Location: Cytoplasm
  Function: Carrier of the growing fatty acid chain in fatty acid biosynthesis.
  Evidence for the pathway: by sequence model
Member: Beta-ketoacyl-[acyl-carrier-protein] synthase III, gene fabH (BPP3307), UniProt Q7W5I4, EC 2.3.1.180
  malonyl-[ACP] + acetyl-CoA + H(+) = 3-oxobutanoyl-[ACP] + CO2 + CoA [RHEA:12080]
  Location: Cytoplasm
  Function: Catalyzes the condensation reaction of fatty acid synthesis by the addition to an acyl acceptor of two carbons from malonyl-ACP. Catalyzes the first condensation reaction which initiates fatty acid synthesis and may therefore play a role in governing the total rate of fatty acid production. Possesses both acetoacetyl-ACP synthase and acetyl transacylase activities. Its substrate specificity determines the biosynthesis of branched-chain and/or straight-chain of fatty acids.
  Evidence for the pathway: by sequence model
